Possible Homo sapiens genes, matched automatically to the figure's text: PAEP

Caption: Selected metabolic features of the unFirm_1 phylotype as inferred from genome and proteome comparisons. The unFirm_1 phylotype encoded limited sugar utilization capabilities; however, a complete WL pathway and enzymes inferred to function in fatty acid degradation were observed. Metaproteomic analysis (genes, enzyme complexes, and transport systems are highlighted to indicate quantitative MaxQuant LFQ values) indicated that unFirm_1 was much more detectable in the Link_ADIb sample, with all WL pathway enzymes being detected, as well as genes associated with fatty acid degradation. In particular, the high relative abundance of a unidirectional fructose 1,6-bisphosphate aldolase/phosphatase (ALDOA) supported the hypotheses that unFirm_1 performs gluconeogenesis (anabolic glucose metabolism). Broken lines indicate annotations for which representative genes were not identified in the respective reconstructed genomes. Gene names and identification (IMG gene ID) numbers can be found in in the supplemental material. THF, tetrahydrofolate; FTHFS, formyl-tetrahydrofolate synthase; PK, pyruvate kinase; PEP, phosphoenolpyruvate; G6P, glucose-6-phosphate; F6P, fructose-6-phosphate; M6P, mannose-6-phosphate; PMM, phosphomannomutase; ACSL, long-chain-fatty-acid–CoA ligase; HADH, 3-hydroxyacyl-CoA dehydrogenase; GMPPB, mannose-1-phosphate guanylyltransferase; ACAT, acetyl-CoA acetyltransferase; XLF, d-xylulose; G3H, d-glyceraldehyde 3-phosphate; E4P, d-erythrose 4-phosphate; 5SP, d-xylulose 5-phosphate; S7P, sedoheptulose 7-phosphate; 5RP, d-ribulose 5-phosphate; RP5, d-ribose 5-phosphate.
Paper: Novel Syntrophic Populations Dominate an Ammonia-Tolerant Methanogenic Microbiome. J. A. Frank, et al. mSystems. 2016 Sep-Oct;1(5):e00092-16. PMC5080403, FIG 2
Pathway figure: Selected metabolic features of the unFirm_1 phylotype as inferred from genome and proteome comparisons
